MNXR178041: ubiquitin:protein-lysine N-ligase (AMP-forming)

Reaction: diphosphate + N6-monoubiquitinyl-[protein]-L-lysine + AMP = ATP + Protein-L-lysine + Ubiquitins
Not balanced or not checked.
Compounds:
- diphosphate (MNXM11; chebi:33019), HO7P2, charge -3, SMILES [H]OP(=O)([O-])OP(=O)([O-])[O-]
- N6-monoubiquitinyl-[protein]-L-lysine (MNXM6407; chebi:134522), C8H14N3O2*3, charge 0, SMILES [*]NCC(=O)NCCCC[C@H](N[*])C([*])=O
- AMP (MNXM728294; chebi:456215), C10H12N5O7P, charge -2, SMILES NC1=NC=NC2=C1N=CN2[C@@H]1O[C@H](COP(=O)([O-])[O-])[C@@H](O)[C@H]1O
- ATP (MNXM3; chebi:30616), C10H12N5O13P3, charge -4, SMILES NC1=NC=NC2=C1N=CN2[C@@H]1O[C@H](COP(=O)([O-])OP(=O)([O-])OP(=O)([O-])[O-])[C@@H](O)[C@H]1O
- Protein-L-lysine (MNXM680858; seedM:cpd27940), C6H14N2O*2, charge 2, SMILES [*][NH2+][C@@H](CCCC[NH3+])C([*])=O
- Ubiquitins (MNXM722353; seedM:cpd28303)
EC numbers: 6.3.2.19 (Transferred entry: 2.3.2.23, 2.3.2.27 and 6.2.1.45)

The same reaction in each source database:
- ModelSEED rxn27404 (ubiquitin:protein-lysine N-ligase (AMP-forming); UBIQUITIN--PROTEIN-LIGASE-RXN.c; ubiquitin-activating enzyme; ubiquitin-protein ligase): ATP + Protein-L-lysine + Ubiquitins = PPi + AMP + PROTEIN-N-UBIQUITYL-LYSINE
- ModelSEED rxn38820 (UBIQUITIN--PROTEIN-LIGASE-RXN.e; ubiquitin-activating enzyme; ubiquitin-protein ligase; ubiquitin:protein-lysine N-ligase (AMP-forming)): ATP + Protein-L-lysine + Ubiquitins = PPi + AMP + PROTEIN-N-UBIQUITYL-LYSINE
- ModelSEED rxn38821 (UBIQUITIN--PROTEIN-LIGASE-RXN.n; ubiquitin-activating enzyme; ubiquitin-protein ligase; ubiquitin:protein-lysine N-ligase (AMP-forming)): ATP + Protein-L-lysine + Ubiquitins = PPi + AMP + PROTEIN-N-UBIQUITYL-LYSINE
